Left side:
- GDP-alpha-D-glucose [GDP-α-D-glucose(2−)]: CHEBI:62230; formula C16H23N5O16P2, charge -2; SMILES Nc1nc2c(ncn2[C@@H]2O[C@H](COP(=O)([O-])OP(=O)([O-])O[C@H]3O[C@H](CO)[C@@H](O)[C@H](O)[C@H]3O)[C@@H](O)[C@H]2O)c(=O)[nH]1
- (R)-glycerate [D-glycerate]: CHEBI:16659; formula C3H5O4, charge -1; SMILES O=C([O-])[C@H](O)CO
Right side:
- (2R)-2-O-(alpha-D-glucopyranosyl)-glycerate [2-O-(α-D-glucopyranosyl)-D-glycerate]: CHEBI:62510; formula C9H15O9, charge -1; SMILES O=C([O-])[C@@H](CO)O[C@H]1O[C@H](CO)[C@@H](O)[C@H](O)[C@H]1O
- GDP [GDP(3−)]: CHEBI:58189; formula C10H12N5O11P2, charge -3; SMILES Nc1nc2c(ncn2[C@@H]2O[C@H](COP(=O)([O-])OP(=O)([O-])[O-])[C@@H](O)[C@H]2O)c(=O)[nH]1
- H(+) [hydron]: CHEBI:15378; formula H, charge 1; SMILES [H+]
Reaction SMILES (left to right): NC1=NC2=C(/N=C\N2[C@@H]2O[C@H](COP(=O)([O-])OP(=O)([O-])O[C@H]3O[C@H](CO)[C@@H](O)[C@H](O)[C@H]3O)[C@@H](O)[C@H]2O)C(=O)N1.O=C([O-])[C@H](O)CO>>O=C([O-])[C@@H](CO)O[C@H]1O[C@H](CO)[C@@H](O)[C@H](O)[C@H]1O.NC1=NC2=C(N=CN2[C@@H]2O[C@H](COP(=O)([O-])OP(=O)([O-])[O-])[C@@H](O)[C@H]2O)C(=O)N1.[H+]
Status: approved, chemically balanced.

Enzymes curated in Swiss-Prot (1 proteins, 1 organisms):
- Selaginella moellendorffii (Gemmiferous spikemoss) (Kungiselaginella moellendorffii): MGS, Mannosylglycerate synthase (D8S5L4; physiological direction left-to-right; experimental; PMID:23179444)

Literature: PMID:23179444

These participants make up RHEA:65940: GDP-alpha-D-glucose + (R)-glycerate = (2R)-2-O-(alpha-D-glucopyranosyl)-glycerate + GDP + H(+)
